Complex: Apba1-Cask-Nrxn1-Ppfia1 complex
Organism: Mus musculus
Source: CORUM 5.0

Subunits:
Apba1
Cask
Nrxn1
Ppfia1